EC 2.7.7.48: RNA-directed RNA polymerase (BRENDA) (part 12 of 17)
Reaction: nucleoside triphosphate + RNAn = diphosphate + RNAn+1

Protein in Dengue virus type 2: studied in [Wang 2018, BRENDA reference 760229]
Natural substrates and products in Dengue virus type 2: nucleoside triphosphate + RNAn -> diphosphate + RNAn+1 [Wang 2018]
Inhibitors (-) in Dengue virus type 2: 2'-C-ethynyl-2'-fluoro-uridine triphosphate [Wang 2018]; 2'-C-ethynyl-4'-fluoro-uridine triphosphate [Wang 2018]; 2'-C-ethynyl-uridine triphosphate [Wang 2018]; 2'-C-methyl-4'-fluoro-uridine triphosphate [Wang 2018]; 2'-C-methyl-uridine triphosphate [Wang 2018]; 2'-C-propynyl-4'-fluoro-uridine triphosphate [Wang 2018]; 2'-C-propynyl-uridine triphosphate [Wang 2018]; propan-2-yl (2S)-2-([([(2R,3R,4R,5R)-5-(2,4-dioxo-3,4-dihydropyrimidin-1(2H)-yl)-3,4-dihydroxy-4-(prop-1-yn-1-yl)oxolan-2-yl]methoxy)(phenoxy)phosphoryl]amino)propanoate [Wang 2018]; propan-2-yl (2S)-2-([([(2R,3R,4R,5R)-5-(2,4-dioxo-3,4-dihydropyrimidin-1(2H)-yl)-3,4-dihydroxy-4-methyloxolan-2-yl]methoxy)(phenoxy)phosphoryl]amino)propanoate [Wang 2018]; propan-2-yl (2S)-2-([([(2R,3R,4R,5R)-5-(2,4-dioxo-3,4-dihydropyrimidin-1(2H)-yl)-4-ethynyl-3,4-dihydroxyoxolan-2-yl]methoxy)(phenoxy)phosphoryl]amino)propanoate [Wang 2018]; propan-2-yl (2S)-2-([([(2S,3S,4R,5R)-5-(2,4-dioxo-3,4-dihydropyrimidin-1(2H)-yl)-2-fluoro-3,4-dihydroxy-4-(prop-1-yn-1-yl)oxolan-2-yl]methoxy)(phenoxy)phosphoryl]amino)propanoate [Wang 2018]; propan-2-yl (2S)-2-([([(2S,3S,4R,5R)-5-(2,4-dioxo-3,4-dihydropyrimidin-1(2H)-yl)-2-fluoro-3,4-dihydroxy-4-methyloxolan-2-yl]methoxy)(phenoxy)phosphoryl]amino)propanoate [Wang 2018]; propan-2-yl (2S)-2-([([(2S,3S,4R,5R)-5-(2,4-dioxo-3,4-dihydropyrimidin-1(2H)-yl)-4-ethynyl-2-fluoro-3,4-dihydroxyoxolan-2-yl]methoxy)(phenoxy)phosphoryl]amino)propanoate (the prodrug displays potent anti-dengue virus activity in the primary human peripheral blood mononuclear cell-based assay with no significant cytotoxicity in human hepatocellular liver carcinoma cell lines and no mitochondrial toxicity in the cell-based assay using human prostate cancer cell lines) [Wang 2018]; sofosbuvir [Wang 2018]; sofosbuvir triphosphate [Wang 2018]
IC50 in Dengue virus type 2: 0.00019 mM for propan-2-yl (2S)-2-([([(2R,3R,4R,5R)-5-(2,4-dioxo-3,4-dihydropyrimidin-1(2H)-yl)-3,4-dihydroxy-4-methyloxolan-2-yl]methoxy)(phenoxy)phosphoryl]amino)propanoate (pH and temperature not specified in the publication) [Wang 2018]; 0.00045 mM for propan-2-yl (2S)-2-([([(2R,3R,4R,5R)-5-(2,4-dioxo-3,4-dihydropyrimidin-1(2H)-yl)-4-ethynyl-3,4-dihydroxyoxolan-2-yl]methoxy)(phenoxy)phosphoryl]amino)propanoate (pH and temperature not specified in the publication) [Wang 2018]; 0.00057 mM for propan-2-yl (2S)-2-([([(2S,3S,4R,5R)-5-(2,4-dioxo-3,4-dihydropyrimidin-1(2H)-yl)-4-ethynyl-2-fluoro-3,4-dihydroxyoxolan-2-yl]methoxy)(phenoxy)phosphoryl]amino)propanoate (pH and temperature not specified in the publication) [Wang 2018]; 0.00065 mM for 2'-C-ethynyl-4'-fluoro-uridine triphosphate (pH and temperature not specified in the publication) [Wang 2018]; 0.0011 mM for propan-2-yl (2S)-2-([([(2S,3S,4R,5R)-5-(2,4-dioxo-3,4-dihydropyrimidin-1(2H)-yl)-2-fluoro-3,4-dihydroxy-4-methyloxolan-2-yl]methoxy)(phenoxy)phosphoryl]amino)propanoate (pH and temperature not specified in the publication) [Wang 2018]; 0.0012 mM for sofosbuvir (pH and temperature not specified in the publication) [Wang 2018]; 0.0016 mM for 2'-C-ethynyl-uridine triphosphate (pH and temperature not specified in the publication) [Wang 2018]; 0.0019 mM for propan-2-yl (2S)-2-([([(2R,3R,4R,5R)-5-(2,4-dioxo-3,4-dihydropyrimidin-1(2H)-yl)-3,4-dihydroxy-4-(prop-1-yn-1-yl)oxolan-2-yl]methoxy)(phenoxy)phosphoryl]amino)propanoate (pH and temperature not specified in the publication) [Wang 2018]; 0.002 mM for 2'-C-propynyl-uridine triphosphate (pH and temperature not specified in the publication) [Wang 2018]; 0.0028 mM for 2'-C-propynyl-4'-fluoro-uridine triphosphate (pH and temperature not specified in the publication) [Wang 2018]; 0.005 mM for 2'-C-methyl-uridine triphosphate (pH and temperature not specified in the publication) [Wang 2018]; 0.0066 mM for 2'-C-methyl-4'-fluoro-uridine triphosphate (pH and temperature not specified in the publication) [Wang 2018]; 0.009 mM for propan-2-yl (2S)-2-([([(2S,3S,4R,5R)-5-(2,4-dioxo-3,4-dihydropyrimidin-1(2H)-yl)-2-fluoro-3,4-dihydroxy-4-(prop-1-yn-1-yl)oxolan-2-yl]methoxy)(phenoxy)phosphoryl]amino)propanoate (pH and temperature not specified in the publication) [Wang 2018]; 0.0159 mM for 2'-C-ethynyl-2'-fluoro-uridine triphosphate (pH and temperature not specified in the publication) [Wang 2018]; 0.018 mM for sofosbuvir triphosphate (pH and temperature not specified in the publication) [Wang 2018]
Function in Dengue virus type 2: physiological function (Flavivirus replication occurs on the ER and is regulated by many mechanisms and factors. NS5, which consists of a C-terminal RNA-dependent RNA polymerase (RdRp) domain and an N-terminal methyltransferase domain, plays a pivotal role in genome replication and capping. The C-terminal RdRp domain acts as the polymerase for RNA synthesis and cooperates with diverse viral proteins to facilitate productive RNA proliferation within the replication complex. RdRp recognizes the initiation site of the genome via an RdRp-UTR interaction, the interaction between RdRp and NS3 promotes NTPase and helicase activity, and the interaction between the RdRp and the MTase is involved in new RNA synthesis. The RdRp is indispensable for flavivirus replication because of not only its own polymerase activity, but also its interactions with other viral proteins and RNAs, which leads to efficient genomic RNA replication) [BRENDA reference 760229]
Names used in Dengue virus type 2: RNA-dependent RNA polymerase [Wang 2018, BRENDA reference 760229]; NS5 (consists of a C-terminal RNA-dependent RNA polymerase domain and an N-terminal methyltransferase domain) [BRENDA reference 760229]; RDRP [BRENDA reference 760229]

Protein in West Nile virus: BHK cells infected with [Grun 1986]; expressed in Escherichia coli [Nomaguchi 2004]; P06935 (WNV) [Villordo 2009]; Q8JU43 (viral polyprotein) [Van Slyke 2012]; studied in [Konkolova 2020, BRENDA reference 760229]
Natural substrates and products in West Nile virus: NS5 is the largest and the most conserved of the flavivirus proteins. It contains an N-terminal methyl transferase domain and a C-terminal RdRp domain. The main enzymatic activity observed in extracts of infected cells with endogenous templates is the elongation of already initiated RNA synthesis [Villordo 2009]
Substrates and products in West Nile virus: nucleoside triphosphate + RNAn -> diphosphate + RNAn+1 [Grun 1986]; nucleoside triphosphate + RNAn -> diphosphate + RNAn+1 (both 5'- and 3'-terminal regions of the (+)-strand RNA template including the wild type cyclization motifs are important for RNA synthesis. However, the 3'-terminal region of the (-)-strand RNA template alone is sufficient for RNA synthesis. The (+)-strand 5'-cyclization motif is critical for (-)-strand RNA synthesis but neither the (-)-strand 5'- nor 3'-cyclization motif is important for the (+)-strand RNA synthesis. Cyclization of the viral RNA play a role for (-)-strand RNA synthesis but not for (+)-strand RNA synthesis) [Nomaguchi 2004]; formation of an RNA-RNA complex between the 5' and 3' terminal nucleotides of the viral genome is necessary for polymerase activity, template specificity for a flavivirus RdRp, analysis and mechanism, overview. Viral protein NS5 has the ability to bind RNA with high affinity [Villordo 2009]; ATP + RNAn -> diphosphate + RNAn+1 [Konkolova 2020]; CTP + RNAn -> diphosphate + RNAn+1 [Konkolova 2020]; GTP + RNAn -> diphosphate + RNAn+1 [Konkolova 2020]; UTP + RNAn -> diphosphate + RNAn+1 [Konkolova 2020]
Metals and ions in West Nile virus: Mg2+ (Mg2+ is the preferred divalent cation, optimal activity at 3-30 mM) [Grun 1986]; Mn2+ (0.05 mM, 40% of the activity compared to reaction with 3 mM Mg2+. 5.0 mM, 70% of the activity compared to the reaction with 3 mM Mg2+, Mn2+ is present as the sole divalent cation) [Grun 1986]
Inhibitors (-) in West Nile virus: Mn2+ (concentrations of 1.0 mM, 0.5 mM and 0.05 mM in the presence of Mg2+ inhibit activity by 75%, 50% and 25%, respectively) [Grun 1986]; the 5'-cap inhibits the (-)-strand RNA synthesis from the 3'-fold-back structure of (+)-strand RNA template without affecting the de novo synthesis of RNA [Nomaguchi 2004]; remdesivir triphosphate (remdesivir or its derivatives have the potential to become broad-spectrum antiviral agent effective against many RNA viruses) [Konkolova 2020]
IC50 in West Nile virus: 0.00166 mM for remdesivir triphosphate (pH and temperature not specified in the publication) [Konkolova 2020]
Function in West Nile virus: physiological function (Flavivirus replication occurs on the ER and is regulated by many mechanisms and factors. NS5, which consists of a C-terminal RNA-dependent RNA polymerase (RdRp) domain and an N-terminal methyltransferase domain, plays a pivotal role in genome replication and capping. The C-terminal RdRp domain acts as the polymerase for RNA synthesis and cooperates with diverse viral proteins to facilitate productive RNA proliferation within the replication complex. RdRp recognizes the initiation site of the genome via an RdRp-UTR interaction, the interaction between RdRp and NS3 promotes NTPase and helicase activity, and the interaction between the RdRp and the MTase is involved in new RNA synthesis. The RdRp is indispensable for flavivirus replication because of not only its own polymerase activity, but also its interactions with other viral proteins and RNAs, which leads to efficient genomic RNA replication) [BRENDA reference 760229]
Source tissue in West Nile virus: RdRp activity is associated with heavy cytoplasmic membrane fractions in the host cell [Villordo 2009]
Variants in West Nile virus: A365N (mutation selected to stabilize the secondary structural elements near the rNTP binding pocket of the enzyme. Mutant viruses were tested in vitro on Vero, C6/36, Culex tarsalis and DF-1 cell types and in vivo in one day old chickens and Culex pipiens mosquitoes. Mutation affects plaque morphology and particularly alters growth and RNA replication kinetics) [Van Slyke 2012]; T363N (mutation selected to stabilize the secondary structural elements near the rNTP binding pocket of the enzyme. Mutant viruses were tested in vitro on Vero, C6/36, Culex tarsalis and DF-1 cell types and in vivo in one day old chickens and Culex pipiens mosquitoes. Mutation affects plaque morphology and alters growth and RNA replication kinetics) [Van Slyke 2012]; T537I (mutation selected to stabilize the secondary structural elements near the rNTP binding pocket of the enzyme. Mutant viruses were tested in vitro on Vero, C6/36, Culex tarsalis and DF-1 cell types and in vivo in one day old chickens and Culex pipiens mosquitoes. Mutation affects plaque morphology and alters growth and RNA replication kinetics) [Van Slyke 2012]
pH optimum in West Nile virus: 8 (in Hepes-NaOH buffer or Tris hydrochloride buffer) [Grun 1986]
pH range in West Nile virus: 7.6-8.4 (pH 7.6: about 80% of maximal activity, pH 8.4: about 65% of maximal activity, in Tris hydrochloride buffer) [Grun 1986]
Temperature optimum in West Nile virus: 30-37 °C [Grun 1986]
Cloning in West Nile virus: expression in Escherichia coli [Konkolova 2020]
Names used in West Nile virus: RDRP [Nomaguchi 2004, Villordo 2009, Konkolova 2020, BRENDA reference 760229]; RNA-dependent RNA polymerase [Nomaguchi 2004, Konkolova 2020, BRENDA reference 760229]; WNV NS5 [Nomaguchi 2004]; NS5 RdRp [Van Slyke 2012]; NS5 [Konkolova 2020]; NS5 (consists of a C-terminal RNA-dependent RNA polymerase domain and an N-terminal methyltransferase domain) [BRENDA reference 760229]

Protein in Arabidopsis thaliana: RDR2 (O82504), RDR1 (Q8H1K9), RDR6 (Q9LKP0) [Iyer 2003]; RDR6 (Q9LKP0) (gene rdr6) [Tantikanjana 2009]; ecotype Col-0, gene dr2 [Douet 2009]; studied in [Qi 2009, Qin 2015]; RDR6 (Q9SG02) (isoform RDR6) [Harmoko 2013]; RDR1 (Q9LQV2), RDR6 (Q9SG02) (RDR1 (Q9LQV2): isoform RDR1; RDR6 (Q9SG02): isoform RDR6) [Garcia-Ruiz 2010]; RDR1 (Q9LQV2) (isoform RDR1) [Xu 2013]
Substrates and products in Arabidopsis thaliana: nucleoside triphosphate + RNAn -> diphosphate + RNAn+1 [Iyer 2003]; introns called mirtrons and sirtrons might serve as the single-stranded RNA precursors for the generation of microRNA and small interfering RNA (siRNA), respectively, through an RDR (RNA-dependent RNA polymerase)-dependent pathway. sRNA high-throughput sequencing in wild-type and RDR-deficient mutant plants, overview [Qin 2015]
Function in Arabidopsis thaliana: physiological function RDR6 functions in trans-acting short interfering RNA, ta-siRNA, production. Positive regulators or effectors of SI and pistil development are regulated by ta-siRNAs, regulation, overview [Tantikanjana 2009]; physiological function (the enzyme is required for the RNA-directed DNA methylation, dedicated to the methylation of target sequences, which include transposable elements, regulatory regions of several protein-coding genes, and 5S rRNA-encoding DNA arrays. Pol IV, RDR2, DRM2, and Pol V, actors of the RdDM, are required to maintain a transcriptional silencing of 5S RNA genes at chromosomes 4 and 5, regulation, overview) [Douet 2009]; physiological function (small RNA deep sequencing reveals a functional role for RDR in promoting viral siRNA biogenesis through distinct mechanisms, overview. RDR1and RDR6 are also implicated in antiviral defense) [Qi 2009]; physiological function (isoform RDR6 is required for efficient hpRNA-induced RNA silencing in plants. Generation of wild-type and rdr6-11 Arabidopsis thaliana lines expressing green fluorescent protein and transformation with a green fluorescent protein-RNA interference construct leads to almost complete silencing of green fluorescent protein expression in the T1 generation of most green fluorescent protein-RNAi-transformed wild-type lines, whereas various levels of green fluorescent protein expression remain among the green fluorescent protein-RNAi-transformed rdr6-11 lines. Homozygous expression of green fluorescent protein-RNAi in the T3 generation is not sufficient to induce complete green fluorescent protein silencing in several rdr6-11 lines) [Harmoko 2013]; physiological function (systematic analysis of susceptibility and small RNA formation in Arabidopsis mutants lacking combinations of RNA-dependent RNA polymerase isoforms and dicer-like proteins. The vast majority of turnip mosaic virus-derived small interfering RNAs are dependent on dicer-like protein isoform DCL4 and RNA polymerase isoform RDR1, although full antiviral defense also requires isoforms DCL2 and RDR6. DCL4 is sufficient for antiviral silencing in inoculated leaves, but isoforms DCL2 and DCL4 are both involved in silencing in systemic tissues. Basal levels of antiviral RNA silencing and siRNA biogenesis are detected in mutants lacking isoforms RDR1, RDR2, and RDR6, indicating an alternate route to form double-stranded RNA that does not depend on the three previously characterized RNA-dependent RNA polymerase proteins) [Garcia-Ruiz 2010]
Function in Arabidopsis thaliana: phase-distributed sRNAs are identified within the dsRNA-seq read-covered regions. sRNA sequences from Col-0 (GSM121455, GSM154336, and GSM154375) are mapped onto the sequence regions with two or more phase-distributed, RDRdependent sRNA loci [Qin 2015]
Expression in Arabidopsis thaliana: the isoform RDR1 promoter has a broad-spectrum response to various stresses and is sensitive to 1-naphthaleneacetic acid, abscisic acid, and salicylic acid [Xu 2013]
Source tissue in Arabidopsis thaliana: root (expression is specifically localized in phloem cell layers in roots) [Xu 2013]; vascular tissue (primarily expressed) [Xu 2013]
Variants in Arabidopsis thaliana: C768Y a C-to-T missense mutation in the first exon, the naturally occuring mutant rdr6-11 of RDR6 shows simultaneously enhanced SI and stigma exsertion, without associated increases in SRK transcript levels, phenotype, overview. The mutant exhibits stochastic stigma exsertion, and the S-locus receptor kinase, SRK, gene further enhances pistil elongation and stigma exsertion in this mutant background, a process that requires SRK catalytic activity and correlates with SRK transcript levels. rdr6-11 mutant plants are fertile and produce full siliques. By contrast, self-pollination of rdr6-11::Sb stigmas results in very low numbers of seeds per silique, indicating that mutant stigmas maintain SI into late stages of flower development even upon prolonged pollen-stigma contact [Tantikanjana 2009]; construction of dr2 knockout mutant plants, rdr2-1, showing reduced asymmetric 5S rDNA methylation at chromosomes 4 and 5 compared to the wild-type enzyme [Douet 2009]; construction of rdr1 and rdr6 mutants, that exhibit globally reduced levels of viral small RNA production as well as reduced strand bias in viral small RNA population, revealing an important role for these host RDRs in viral siRNA biogenesis, analysis of Tobacco Mosaic Virus small RNA profile in Arabidopsis thaliana wild-type plants as well as rdr mutants rdr1-1 and rdr6-15 by applying small RNA deep sequencing technology, overview [Qi 2009]
Subunits in Arabidopsis thaliana: evolutionary connection between the catalytic subunits of DNA-dependent RNA polymerases and eukaryotic RNA-dependent RNA polymerases. Eukaryotic RNA-dependent RNA polymerases share the catalytic double psi barel domain, containing a signature metal-coordination motif, with the universally conserved beta-subunit of DNA-dependent RNA polymerase [Iyer 2003]
Cloning in Arabidopsis thaliana: gene dr2, RT-PCR expression analysis [Douet 2009]; DNA sequence determination and analysis of hundreds of intronic regions encoding three or more RNA-dependent RNA polymerase-dependent sRNAs that are covered by dsRNA-seq (double-stranded RNA sequencing) reads, indicating that the intron-derived sRNAs are indeed generate from long double-stranded RNA precursors [Qin 2015]
Names used in Arabidopsis thaliana: RDR6 [Tantikanjana 2009, Qi 2009, Harmoko 2013, Garcia-Ruiz 2010]; RNAdependent RNA polymerase [Tantikanjana 2009]; RDR2 [Douet 2009]; RNA-Dependent RNA Polymerase 2 [Douet 2009]; the RDR enzymes belong to the RDR family [Qi 2009]; RDR [Qi 2009, Qin 2015]; RDR1 [Qi 2009, Garcia-Ruiz 2010, Xu 2013]; RNA-dependent RNA polymerase [Qi 2009]

Protein in Rabbit hemorrhagic disease virus: studied in [Ng 2002, Urakova 2017]; ORF1 (P27411) (polyprotein; a calicivirus) [Urakova 2016]
Natural substrates and products in Rabbit hemorrhagic disease virus: RHDV polyprotein cleavage product p58 is an active RNA-dependent RNA polymerase, that has no DNA-dependent RNA polymerase activity [Urakova 2016]; nucleoside triphosphate + RNAn -> diphosphate + RNAn+1 [Urakova 2016]
Substrates and products in Rabbit hemorrhagic disease virus: nucleoside triphosphate + RNAn -> diphosphate + RNAn+1 [Ng 2002]; rGTP + RNAn -> diphosphate + RNAn+1 [Urakova 2016]
Inhibitors (-) in Rabbit hemorrhagic disease virus: (4E)-1-(3,4-dimethylphenyl)-4-(hydroxyimino)pyrazolidine-3,5-dione [Urakova 2016]; 5-phenyl-2H-1,2,3-triazole-4-carboxylic acid [Urakova 2016]; EDTA [Urakova 2016]; N-(3-cyano-5,6-dihydro-4H-cyclopenta[b]thiophen-2-yl)-4-methyl-2-phenyl-1,3-thiazole-5-carboxamide (a non-nucleoside inhibitor) [Urakova 2016]; rGTP [Urakova 2016]
Ki in Rabbit hemorrhagic disease virus: 2.1 mM for rGTP (substrate inhibition, pH 7.5, 30°C, recombinant enzyme) [Urakova 2016]
IC50 in Rabbit hemorrhagic disease virus: 0.0199 mM for N-(3-cyano-5,6-dihydro-4H-cyclopenta[b]thiophen-2-yl)-4-methyl-2-phenyl-1,3-thiazole-5-carboxamide (pH 7.5, 30°C, recombinant enzyme) [Urakova 2016]
KM in Rabbit hemorrhagic disease virus: Michaelis-Menten kinetic analysis [Urakova 2016]; 14.6 mM for rGTP (Michaelis-Menten kinetic model, pH 7.5, 30°C, recombinant enzyme) [Urakova 2016]; 19.1 mM for rGTP (substrate inhibition, pH 7.5, 30°C, recombinant enzyme) [Urakova 2016]
Specific activity in Rabbit hemorrhagic disease virus: the in vitro polymerase activity of a non-pathogenic calicivirus RdRp is at least two times higher than that of the RdRp of the highly virulent RHDV [Urakova 2016]
Function in Rabbit hemorrhagic disease virus: the in vitro polymerase activity of a non-pathogenic calicivirus RdRp is at least two times higher than that of the RdRp of the highly virulent RHDV [Urakova 2016]; physiological function (the enzyme induces a rearrangement of the Golgi network. Inactivating mutations in the conserved GDD motif do not abolish the ability of Rabbit haemorrhagic disease virus RNA-dependent RNA polymerase to rearrange the Golgi network, suggesting that polymerase activity and metal co-factors are not required for this function) [Urakova 2017]
Subunits in Rabbit hemorrhagic disease virus: crystal structure of RHDV RdRp reveals that the enzyme adopts a shape that resembles a right hand, with domains corresponding to the fingers, palm and thumb [Urakova 2016]
pH optimum in Rabbit hemorrhagic disease virus: 8.5 [Urakova 2016]
Temperature optimum in Rabbit hemorrhagic disease virus: 40-45 °C [Urakova 2016]
Cloning in Rabbit hemorrhagic disease virus: recombinant expression of C-terminally His6-tagged enzyme in Escherichia coli [Urakova 2016]
Purification in Rabbit hemorrhagic disease virus: recombinant C-terminally HIs6-tagged enzyme from Escherichia coli by nickel affinity chromatography [Urakova 2016]
Application in Rabbit hemorrhagic disease virus: drug development (the virus causes significant economic losses in rabbit farming and reduces wild rabbit populations, and its RNA-dependent RNA polymerase (RdRp) is a primary target for the development of antiviral drugs) [Urakova 2016]
Names used in Rabbit hemorrhagic disease virus: RDRP [Urakova 2016, Urakova 2017]; RNA-dependent RNA polymerase [Urakova 2016]; RNA-dependent RNA polymerases [Urakova 2017]

Protein in Enterovirus A71: studied in [Garriga 2013, Shu 2016, Li 2020]; Q2XTR4 (a picornavirus, harvested from MOI-infected RD cells) [Liu 2014]; E5RPG2 [Shu 2017]
Natural substrates and products in Enterovirus A71: nucleoside triphosphate + RNAn -> diphosphate + RNAn+1 [Garriga 2013, Li 2020, Shu 2017]; cytoplasmic viral RNA-dependent RNA polymerase disrupts the intracellular splicing machinery by entering the nucleus and interfering with pre-mRNA processing factor 8, Prp8. Identification of potential protein targets of EV71 3Dpol by MALDI-TOF MS analysis, overview [Liu 2014]
Substrates and products in Enterovirus A71: nucleoside triphosphate + RNAn -> diphosphate + RNAn+1 (rNTP substrate binding structure, multistep model of nucleotide incorporation, overview) [Garriga 2013]; interaction of EV71 3Dpol and the nuclear protein U5 snRNPs. ENzyme 3Dpol enters the cellular nucleus and colocalizes with pre-mRNA processing factor 8, Prp8, 3Dpol associates with the C-terminal domain of Prp8 containing the Jab1/MPN region. RIP-seq of the pre-mRNA are trapped by the Prp8-3Dpol complexes [Liu 2014]; viral RdRP elongation nucleotide addition cycle (NAC), structure-function analysis, overview [Shu 2016]; nucleoside triphosphate + RNAn -> diphosphate + RNAn+1 (catalysis and translocation are uncoupled in the viral RNA-dependent RNA polymerase. A motif B loop may assist the movement of the template strand in late stages of transcription) [Shu 2017]
Activators (+) in Enterovirus A71: the HCV replication reaction in vitro is stimulated by the protein NS5A in a template-specific manner [Garriga 2013]
Inhibitors (-) in Enterovirus A71: NADPH (the enzyme activity decreases when titrated with NADPH in vitro) [Li 2020]
Function in Enterovirus A71: overall enzyme structure analysis from crystal structure, PDB IDs 3N6L, 3N6N, and 3N6M, conformational changes in the B-loop of RdRP. Structure solution of RdRP-RNA-rNTP complexes, overview [Garriga 2013]; physiological function (role of motif B loop in allosteric regulation of RNA-dependent RNA polymerization activity, allosteric factors regulating B-loop dynamics) [Garriga 2013]; physiological function (mechanism of viruses attacking hosts whereby picornaviral 3D polymerase (3Dpol) enters the nucleus and targets the central pre-mRNA processing factor 8 (Prp8) to block premRNA splicing and mRNA synthesis. The 3Dpol inhibits the second catalytic step of the splicing process, resulting in the accumulation of the lariat-form and the reduction of the mRNA. 3Dpol inhibits intracellular pre-mRNA splicing by interacting with Prp8, modelling, overview) [Liu 2014]; seven RdRP elongation complex structures derived from a crystal lattice that allows three RdRP nucleotide addition cycle (NAC) events. NTP recognition and translocation mechanisms in viral RdRPs and uniqueness of the viral RdRPs compared with other processive polymerases, modelling, overview. Determination of initial NTP binding, active site closure, and, in particular the RNA motion during translocation that shows an asymmetric movement of the two strands in the template-product duplex [Shu 2016]; physiological function (viral RNA-dependent RNA polymerases (RdRPs) play essential roles in viral genome replication and transcription) [Shu 2016]; drug target (the enzyme is considered as a promising target for specific antiviral therapeutics) [Li 2020]; physiological function (the enzyme is central for viral genome replication) [Li 2020]
Localisation in Enterovirus A71: cytoplasm [Liu 2014]; nucleus (enzyme 3Dpol and Prp8 are colocalized in the nucleus) [Liu 2014]
Subunits in Enterovirus A71: open and closed enzyme conformation, and enzyme domain structure, structure-function relationship, overview [Garriga 2013]
Crystal structure in Enterovirus A71: purified enzyme in complex with NTP substrate, X-ray diffraction structure determination and analysis at 2.45-2.78 A resolution, analysis of multiple nucleotide-incorporation events and different NAC states [Shu 2016]
Cloning in Enterovirus A71: recombinant expression of FLAG-tagged full-length enzyme in HEK-293 cells [Liu 2014]
Names used in Enterovirus A71: RDRP [Garriga 2013, Liu 2014, Shu 2016, Li 2020, Shu 2017]; 3Dpol [Liu 2014]; picornaviral 3D polymerase [Liu 2014]; RNA-dependent RNA polymerase [Li 2020, Shu 2017]

References:
[Grun 1986] Grun, J.B.; Brinton, M.A. Characterization of West Nile virus RNA-dependent RNA polymerase and cellular terminal adenylyl and uridylyl transferases in cell-free extracts (1986), J. Virol., 60, 1113-1124.
[Ng 2002] Ng, K.K.; Cherney, M.M.; Vazquez, A.L.; Machin, A.; Alonso, J.M.; Parra, F.; James, M.N. Crystal structures of active and inactive conformations of a caliciviral RNA-dependent RNA polymerase (2002), J. Biol. Chem., 277, 1381-1387.
[Iyer 2003] Iyer, L.M.; Koonin, E.V.; Aravind, L. Evolutionary connection between the catalytic subunits of DNA-dependent RNA polymerases and eukaryotic RNA-dependent RNA polymerases and the origin of RNA polymerases (2003), BMC Struct. Biol., 3, 1-23.
[Nomaguchi 2004] Nomaguchi, M.; Teramoto, T.; Yu, L.; Markoff, L.; Padmanabhan, R. Requirements for West Nile virus (-)- and (+)-strand subgenomic RNA synthesis in vitro by the viral RNA-dependent RNA polymerase expressed in Escherichia coli (2004), J. Biol. Chem., 279, 12141-12151.
[Tantikanjana 2009] Tantikanjana, T.; Rizvi, N.; Nasrallah, M.E.; Nasrallah, J.B. A dual role for the S-locus receptor kinase in self-incompatibility and pistil development revealed by an Arabidopsis rdr6 mutation (2009), Plant Cell, 21, 2642-2654.
[Douet 2009] Douet, J.; Tutois, S.; Tourmente, S. A Pol V-mediated silencing, independent of RNA-directed DNA methylation, applies to 5S rDNA (2009), PLoS Genet., 5, e1000690.
[Qi 2009] Qi, X.; Bao, F.S.; Xie, Z. Small RNA deep sequencing reveals role for Arabidopsis thaliana RNA-dependent RNA polymerases in viral siRNA biogenesis (2009), PLoS ONE, 4, e4971.
[Villordo 2009] Villordo, S.M.; Gamarnik, A.V. Genome cyclization as strategy for flavivirus RNA replication (2009), Virus Res., 139, 230-239.
[Harmoko 2013] Harmoko, R.; Fanata, W.; Yoo, J.; Ko, K.; Rim, Y.; Uddin, M.; Siswoyo, T.; Lee, S.; Kim, D.; Lee, S.; Lee, K. RNA-dependent RNA polymerase 6 is required for efficient hpRNA-induced gene silencing in plants (2013), Mol. Cells, 35, 202-209.
[Garcia-Ruiz 2010] Garcia-Ruiz, H.; Takeda, A.; Chapman, E.J.; Sullivan, C.M.; Fahlgren, N.; Brempelis, K.J.; Carrington, J.C. Arabidopsis RNA-dependent RNA polymerases and dicer-like proteins in antiviral defense and small interfering RNA biogenesis during Turnip Mosaic Virus infection (2010), Plant Cell, 22, 481-496.
[Xu 2013] Xu, T.; Zhang, L.; Zhen, J.; Fan, Y.; Zhang, C.; Wang, L. Expressional and regulatory characterization of Arabidopsis RNA-dependent RNA polymerase 1 (2013), Planta, 237, 1561-1569.
[Van Slyke 2012] Van Slyke, G.A.; Ciota, A.T.; Willsey, G.G.; Jaeger, J.; Shi, P.Y.; Kramer, L.D. Point mutations in the West Nile virus (Flaviviridae; Flavivirus) RNA-dependent RNA polymerase alter viral fitness in a host-dependent manner in vitro and in vivo (2012), Virology, 427, 18-24.
[Qin 2015] Qin, J.; Ma, X.; Yi, Z.; Tang, Z.; Meng, Y. Intronic regions of plant genes potentially encode RDR (RNA-dependent RNA polymerase)-dependent small RNAs (2015), J. Exp. Bot., 66, 1763-1768.
[Garriga 2013] Garriga, D.; Ferrer-Orta, C.; Querol-Audi, J.; Oliva, B.; Verdaguer, N. Role of motif B loop in allosteric regulation of RNA-dependent RNA polymerization activity (2013), J. Mol. Biol., 425, 2279-2287.
[Liu 2014] Liu, Y.C.; Kuo, R.L.; Lin, J.Y.; Huang, P.N.; Huang, Y.; Liu, H.; Arnold, J.J.; Chen, S.J.; Wang, R.Y.; Cameron, C.E.; Shih, S.R. Cytoplasmic viral RNA-dependent RNA polymerase disrupts the intracellular splicing machinery by entering the nucleus and interfering with Prp8 (2014), PLoS Pathog., 10, e1004199.
[Shu 2016] Shu, B.; Gong, P. Structural basis of viral RNA-dependent RNA polymerase catalysis and translocation (2016), Proc. Natl. Acad. Sci. USA, 113, E4005-E4014.
[Urakova 2016] Urakova, N.; Netzler, N.; Kelly, A.G.; Frese, M.; White, P.A.; Strive, T. Purification and biochemical characterisation of rabbit calicivirus RNA-dependent RNA polymerases and identification of non-nucleoside inhibitors (2016), Viruses, 8, 100.
[Konkolova 2020] Konkolova, E.; Dejmek, M.; Hrebabecky, H.; Sala, M.; Boeserle, J.; Nencka, R.; Boura, E. Remdesivir triphosphate can efficiently inhibit the RNA-dependent RNA polymerase from various flaviviruses (2020), Antiviral Res., 182, 104899 .
[Wang 2018] Wang, G.; Lim, S.P.; Chen, Y.L.; Hunziker, J.; Rao, R.; Gu, F.; Seh, C.C.; Ghafar, N.A.; Xu, H.; Chan, K.; Lin, X.; Saunders, O.L.; Fenaux, M.; Zhong, W.; Shi, P.Y.; Yokokawa, F. Structure-activity relationship of uridine-based nucleoside phosphoramidate prodrugs for inhibition of dengue virus RNA-dependent RNA polymerase (2018), Bioorg. Med. Chem. Lett., 28, 2324-2327 .
[Li 2020] Li, L.; Wang, M.; Chen, Y.; Hu, T.; Yang, Y.; Zhang, Y.; Bi, G.; Wang, W.; Liu, E.; Han, J.; Lu, T.; Su, D. Structure of the enterovirus D68 RNA-dependent RNA polymerase in complex with NADPH implicates an inhibitor binding site in the RNA template tunnel (2020), J. Struct. Biol., 211, 107510 .
[Urakova 2017] Urakova, N.; Strive, T.; Frese, M. RNA-dependent RNA polymerases of both virulent and benign rabbit Caliciviruses induce striking rearrangement of Golgi membranes (2017), PLoS ONE, 12, e0169913 .
[Shu 2017] Shu, B.; Gong, P. The uncoupling of catalysis and translocation in the viral RNA-dependent RNA polymerase (2017), RNA Biol., 14, 1314-1319 .
[BRENDA reference 760229] BRENDA reference 760229